Carbachol
Canis lupus familiaris, Comparative Toxicogenomics Database, MeSH D002217

Effects on cell and tissue processes:
- Carbachol affects regulation of membrane potential, in Trachea, Muscle, Smooth (PMID 406798)
